A KEGG ortholog group

[Pathways]
- Ras signaling pathway (map04014)
- NF-kappa B signaling pathway (map04064)
- Natural killer cell mediated cytotoxicity (map04650)
- Th1 and Th2 cell differentiation (map04658)
- Th17 cell differentiation (map04659)
- T cell receptor signaling pathway (map04660)
- Yersinia infection (map05135)
- PD-L1 expression and PD-1 checkpoint pathway in cancer (map05235)
- Primary immunodeficiency (map05340)

[Diseases]
- Combined immunodeficiency (H00093)
- Infantile-onset multisystem autoimmune disease (H02540)

[Functional classification]
- KEGG Orthology (KO) > Brite Hierarchies > Protein families: metabolism > Protein kinases
- Enzymes > 2. Transferases > 2.7  Transferring phosphorus-containing groups > 2.7.10  Protein-tyrosine kinases > 2.7.10.2  non-specific protein-tyrosine kinase
- Protein kinases > Non-receptor tyrosine kinases > SYK family

The ortholog described above: tyrosine-protein kinase ZAP-70
KEGG ortholog K07360
Symbol: ZAP70
EC: 2.7.10.2

[Genes in model organisms]
- Homo sapiens (human): ZAP70
- Mus musculus (house mouse): Zap70
- Rattus norvegicus (rat): Zap70
- Danio rerio (zebrafish): zap70

[Cross-references]
- GO: 0004715

[References]
- Kuroyama H et al. Identification of a novel isoform of ZAP-70, truncated ZAP kinase. Biochem Biophys Res Commun 315:935-41 (2004) doi:10.1016/j.bbrc.2004.01.127
